hsa-miR-27a-5p
Homo sapiens, miRTarBase

Content: experimentally tested microRNA to target interactions; genes are those of the organism named

Repressed targets with strong evidence (17):
- BCL2 (BCL2 apoptosis regulator): Luciferase reporter assay, Western blotting, Microarray, Immunofluorescence, qRT-PCR, Flow cytometry; PMID 32790210
- CPEB3 (cytoplasmic polyadenylation element binding protein 3): Luciferase reporter assay, RNA-seq, qRT-PCR; PMID 33052608
- EGFR (epidermal growth factor receptor): Western blot; PMID 27313769
- GREM1 (gremlin 1, DAN family BMP antagonist): Luciferase reporter assay, Western blot; PMID 27910957
- MMP1 (matrix metallopeptidase 1): Luciferase reporter assay, Western blotting, Microarray, Immunofluorescence, qRT-PCR, Flow cytometry; PMID 32790210
- MXI1 (MAX interactor 1, dimerization protein): Luciferase reporter assay, qRT-PCR, Western blot (site GCAGCAGAAAACUUGUGUGAA, GAAGAAAUAAAAACUGUGAA); PMID 23254855
- PEBP1 (phosphatidylethanolamine binding protein 1): Luciferase reporter assay, qRT-PCR, Western blot; PMID 25128483
- PPARA (peroxisome proliferator activated receptor alpha): Luciferase reporter assay, Western blot (site ACACCUAAGAAAUUUACUGUGAA, ACACCUAAGAAAUUUAGACACUA); PMID 27910957
- SFRP1 (secreted frizzled related protein 1): Luciferase reporter assay, qRT-PCR, Western blot; PMID 24625818
- SIRT1 (sirtuin 1): Luciferase reporter assay, Western blotting, Microarray, Immunofluorescence, qRT-PCR, Flow cytometry; PMID 32790210
- SMAD2 (SMAD family member 2): Luciferase reporter assay, Western blotting, Microarray, Immunofluorescence, qRT-PCR, Flow cytometry; PMID 32790210
- SMAD4 (SMAD family member 4): Luciferase reporter assay, Western blotting, qRT-PCR (site AUCUUUUGGUUAUUCUAAGCCCU); PMID 31710594
- SNAP25 (synaptosome associated protein 25): Luciferase reporter assay, Microarray, Western blot; PMID 28356525
- SPI1 (Spi-1 proto-oncogene): Luciferase reporter assay, Western blotting, RNA-seq, qRT-PCR; PMID 34201504
- TIMP3 (TIMP metallopeptidase inhibitor 3): Luciferase reporter assay, RNA-seq, qRT-PCR; PMID 33052608
- TXN2 (thioredoxin 2): Luciferase reporter assay, Microarray, Western blot; PMID 28356525
- VAV3 (vav guanine nucleotide exchange factor 3): PAR-CLIP, luciferasereporterassay, qrt-pcr; PMID 32546573

Weak evidence from HITS-CLIP, PMID 19536157 (3):
NINJ1, POLL, MPPED1

Weak evidence from HITS-CLIP, PMID 23313552 (1):
VMA12

Weak evidence from HITS-CLIP, PMID 23824327 (11):
AASDHPPT, ACER2, ADD1, CYB5A, FSD2, NPTX1, SPIN3, STX7, UFM1, UMPS, ZMAT1

Weak evidence from In situ hybridization, qRT-PCR, PMID 23963114 (1):
AKT1

Weak evidence from PAR-CLIP, PMID 20371350 (2):
RPS16, TUBB2A

Weak evidence from PAR-CLIP, PMID 21572407 (2):
- KLHL15 (kelch like family member 15)
- PNRC2 (proline rich nuclear receptor coactivator 2)

Weak evidence from PAR-CLIP, PMID 22012620 (2):
U2SURP, WNT10A

Weak evidence from PAR-CLIP, PMID 23446348 (2):
CLEC4E, H1-4

Weak evidence from PAR-CLIP, PMID 23592263 (4):
UBXN2B, FTSJ3, APEX1, MAZ

Weak evidence from PAR-CLIP, PMID 26701625 (6):
DIRAS1 ELL GPR183 LMNB2 NR1H2 PTPRJ

Weak evidence from PAR-CLIP, PMID 27292025 (2):
RNF40, LRRC32
